Caption: Regulation of Gq- and Gi-coupled receptor signaling by caveolin-1 in gastric smooth muscle. Caveolin-1 facilitates Gq/PLC-β1- and RhoA/Rho kinase-dependent pathways that lead to Ca2+/calmodulin-dependent stimulation of myosin light chain kinase (MLCK) activity and inhibition of myosin light chain phosphatase (MLCP) activity, respectively, and increase in MLC20 phosphorylation, an essential step in muscle contraction. Loci of interaction of caveolin-1 with the signaling molecules in the pathways distal to the receptor were not identified in the present study. Previous studies have shown that caveolae/caveolin-1 interacts with several molecules in the pathway, including Gαq, PLC-β, RhoA, and Rho kinase. Caveolin-1 had no effect on Gi-mediated inhibition of adenylyl cyclase (AC) activity.
Paper: Differential regulation of muscarinic M2 and M3 receptor signaling in gastrointestinal smooth muscle by caveolin-1. Sayak Bhattacharya, et al. Am J Physiol Cell Physiol. 2013 Aug 1;305(3):C334-C347. PMC3742848, F12
Pathway figure: Regulation of Gq- and Gi-coupled receptor signaling by caveolin-1 in gastric smooth muscle
